mucin degradation locus of Akkermansia muciniphila ATCC BAA-835 (PUL0711)
============================================================

Experimentally studied polysaccharide utilization locus (dbCAN-PUL).
Substrate: mucin
Direction: degradation
Organism: Akkermansia muciniphila ATCC BAA-835
Genome: NC_010655.1, 1310567-1317995
Loci: AMUC_RS05890-AMUC_RS05910 (Amuc_1098-Amuc_1102)
Evidence: RNA-seq, growth assay, liquid chromatography and mass spectrometry, gene mutant, mice colonization with mutant
PMID: 37337046

Genes in order:

AMUC_RS05890, 1-2724 (-): transporter, TC 1.B.22.1.2
AMUC_RS05895, 2796-3809 (-): Amuc_1099 family pilus-like system protein
AMUC_RS12805, 3845-4798 (-): Amuc_1100 family pilus-like protein
AMUC_RS05905, 4828-6666 (-): Amuc_1101 family PilM-like pilus complex protein
AMUC_RS05910, 6713-7429 (-): Amuc_1102 family pilus-like protein